# The Endophilin (Endophilin) Family (TC 8.A.34)

Transporter Classification Database family. Class 8: Accessory Factors Involved in Transport; subclass 8.A: Auxiliary transport proteins.

Endophilins A1 and A2 play a role in synaptic vesicle endocytosis in mammals which is regulated by Ca2+ influx into neurons (Ren et al., 2006). Both endophilin A1 and A2 exhibit direct binding to voltage-gated Ca2+ channels (VGCCs). This interaction is regulated by Ca2+ binding to a site in the central domain of endophilins A1 and A2. The endophilin A1 and A2 SH3 domains interact with a proline-rich motif in the central domain adjacent to the Ca2+-binding site. Ca2+ binding to the central domain of endophilins A1 and A2 breaks this intramolecular SH3 interaction and allows interaction of the central domain with VGCCs. Endophilin A2 association with VGCCs is important in vivo since transient expression in hippocampal neurons of a mutant endophilin A2 construct that constitutively binds VGCCs inhibits endocytosis (possibly by preventing Ca2+ influx) (Chen et al., 2003). This regulation of Ca2+ influx is somewhat reminiscent of the role of Rvs161p in low-affinity Ca2+ influx (TC# 9.A.46) during mating in yeast (Muller et al., 2003). Endophilin A2 controls touch and mechanical allodynia via kinesin-mediated Piezo2 trafficking (Xie et al. 2024). Excitation-contraction (EC) coupling in skeletal muscle requires functional and mechanical coupling between L-type voltage-gated calcium channels (CaV1.1) and the ryanodine receptor (RyR1). STAC3 is an essential protein for EC coupling and is part of a group of three proteins that can bind and modulate L-type voltage-gated calcium channels. Wong King Yuen et al. 2017 reporte crystal structures of tandem-SH3 domains of different STAC isoforms up to 1.2-A resolution. These form a rigid interaction through a conserved interdomain interface. They identified linker connecting transmembrane repeats II and III in two different CaV isoforms as a binding site for the SH3 domains and reported a crystal structure of the complex with the STAC2 isoform. The interaction site includes the location for a disease variant in STAC3 that has been linked to Native American myopathy (NAM). Introducing the mutation does not cause misfolding of the SH3 domains, but abolishes the interaction. Disruption of the interaction via mutations in the II-III loop perturbs skeletal muscle EC coupling, but preserves the ability of STAC3 to slow down inactivation of CaV1.2 (Wong King Yuen et al. 2017).